Subunit: RAD17
Organism: Homo sapiens

Complexes listed under this subunit:
- RAD1, HUS1, RAD17, RAD9A [KEGG-MEDICUS, PDB; PDB:8gnn]